Ortholog: two-component system, NtrC family, nitrogen regulation response regulator NtrX
KEGG ortholog K13599
Symbol: ntrX

[Pathways]
Two-component system (map02020)

[Functional classification]
KEGG Orthology (KO) > Brite Hierarchies > Protein families: signaling and cellular processes > Two-component system
Two-component system > NtrC family > NtrY-NtrX (nitrogen regulation)

[Cross-references]
COG: COG2204
GO: 0000156

[References]
Drepper T et al. Cross-talk towards the response regulator NtrC controlling nitrogen metabolism in Rhodobacter capsulatus. FEMS Microbiol Lett 258:250-6 (2006) doi:10.1111/j.1574-6968.2006.00228.x
Pawlowski K et al. Characterization of a novel Azorhizobium caulinodans ORS571 two-component regulatory system, NtrY/NtrX, involved in nitrogen fixation and metabolism. Mol Gen Genet 231:124-38 (1991) PMID:1661370
